Selenocysteinyl-tRNA(Sec) biosynthesis in Saccharolobus islandicus (strain Y.G.57.14 / Yellowstone #1) (Sulfolobus islandicus)

Class: Aminoacyl-tRNA biosynthesis

Sub-pathway: L-seryl-tRNA(Sec) from L-serine and tRNA(Sec)
Step 1 of 1: Serine--tRNA ligase, gene serS (YG5714_1534), UniProt C3NEQ7, EC 6.1.1.11
  tRNA(Ser) + L-serine + ATP = L-seryl-tRNA(Ser) + AMP + diphosphate + H(+) [RHEA:12292]
  tRNA(Sec) + L-serine + ATP = L-seryl-tRNA(Sec) + AMP + diphosphate + H(+) [RHEA:42580]
  Location: Cytoplasm
  Evidence for the pathway: by sequence model
